Reaction: acetyl-CoA + 3-dehydrocarnitine = N,N,N-trimethylglycyl-CoA + acetoacetate
Mass and charge balanced.
Compounds:
- acetyl-CoA (MNXM1104266; chebi:57288), C23H34N7O17P3S, charge -4, SMILES CC(=O)SCCNC(=O)CCNC(=O)[C@H](O)C(C)(C)COP(=O)([O-])OP(=O)([O-])OC[C@H]1O[C@@H](N2C=NC3=C2N=CN=C3N)[C@H](O)[C@@H]1OP(=O)([O-])[O-]
- 3-dehydrocarnitine (MNXM1637; chebi:57885), C7H13NO3, charge 0, SMILES C[N+](C)(C)CC(=O)CC(=O)[O-]
- N,N,N-trimethylglycyl-CoA (MNXM146178; chebi:85405), C26H42N8O17P3S, charge -3, SMILES CC(C)(COP(=O)([O-])OP(=O)([O-])OC[C@H]1O[C@@H](N2C=NC3=C2N=CN=C3N)[C@H](O)[C@@H]1OP(=O)([O-])[O-])[C@@H](O)C(=O)NCCC(=O)NCCSC(=O)C[N+](C)(C)C
- acetoacetate (MNXM729595; chebi:13705), C4H5O3, charge -1, SMILES CC(=O)CC(=O)[O-]

The same reaction in each source database:
- MetaCyc: acetyl-CoA + 3-dehydrocarnitine => betainyl-CoA + acetoacetate
- Rhea: 3-dehydrocarnitine + acetyl-CoA = N,N,N-trimethylglycyl-CoA + acetoacetate

Names: 3-dehydrocarnitine:acetyl-CoA trimethylamine transferase
EC numbers: 2.3.1.317 (3-dehydrocarnitine:acetyl-CoA trimethylamine transferase); 2.3.1.M85
Source identifiers: MetaCyc RXN-20778, Rhea 47044
MetaNetX MNXR168985
